One subsystem of iBWG_1329, a genome-scale metabolic model of Escherichia coli BW2952: 271 reactions and 7 genes (part 1 of 2).

1. Acetate transport via diffusion (extracellular to periplasm)
   Acetate [extracellular space] ⇌ Acetate [periplasm]
   Genes: BWG_RS01230 or BWG_RS04355 or BWG_RS06685 or BWG_RS10995
   Rhea 27817, 27814; MetaNetX MNXR95431

2. DCMP transport via diffusion (extracellular to periplasm)
   DCMP [extracellular space] ⇌ DCMP [periplasm]
   Genes: BWG_RS01230 or BWG_RS04355 or BWG_RS06685 or BWG_RS10995
   MetaNetX MNXR97186

3. UDPgalactose transport via diffusion (extracellular to periplasm)
   UDPgalactose [extracellular space] ⇌ UDPgalactose [periplasm]
   Genes: BWG_RS01230 or BWG_RS04355 or BWG_RS06685 or BWG_RS10995
   MetaNetX MNXR105061

4. UDP-D-glucuronate transport via diffusion (extracellular to periplasm)
   UDP-D-glucuronate [extracellular space] ⇌ UDP-D-glucuronate [periplasm]
   Genes: BWG_RS01230 or BWG_RS04355 or BWG_RS06685 or BWG_RS10995
   MetaNetX MNXR105066

5. 2-dehydro-3-deoxy-D-gluconate transport via diffusion (extracellular to periplasm)
   2-Dehydro-3-deoxy-D-gluconate [extracellular space] ⇌ 2-Dehydro-3-deoxy-D-gluconate [periplasm]
   Genes: BWG_RS04355 or BWG_RS06685 or BWG_RS10995 or BWG_RS01230
   MetaNetX MNXR138208

6. Ornithine transport via diffusion (extracellular to periplasm)
   Ornithine [extracellular space] ⇌ Ornithine [periplasm]
   Genes: BWG_RS01230 or BWG_RS04355 or BWG_RS06685 or BWG_RS10995
   MetaNetX MNXR102223

7. 3-hydroxycinnamic acid transport via diffusion (extracellular to periplasm)
   3-hydroxycinnamic acid [extracellular space] ⇌ 3-hydroxycinnamic acid [periplasm]
   Genes: BWG_RS01230 or BWG_RS04355 or BWG_RS06685 or BWG_RS10995
   MetaNetX MNXR100571

8. LalaDgluMdap (tripeptide) transport via diffusion (extracellular to periplasm)
   L-alanine-D-glutamate-meso-2,6-diaminoheptanedioate [extracellular space] ⇌ L-alanine-D-glutamate-meso-2,6-diaminoheptanedioate [periplasm]
   Genes: BWG_RS01230 or BWG_RS04355 or BWG_RS06685 or BWG_RS10995
   MetaNetX MNXR94971

9. 3UMP transport via diffusion (extracellular to periplasm)
   3 UMP [extracellular space] ⇌ 3 UMP [periplasm]
   Genes: BWG_RS01230 or BWG_RS04355 or BWG_RS06685 or BWG_RS10995
   MetaNetX MNXR94983

10. DGMP transport via diffusion (extracellular to periplasm)
   DGMP [extracellular space] ⇌ DGMP [periplasm]
   Genes: BWG_RS01230 or BWG_RS04355 or BWG_RS06685 or BWG_RS10995
   MetaNetX MNXR97322

11. H2O transport via diffusion (extracellular to periplasm)
   H2O [extracellular space] ⇌ H2O [periplasm]
   Genes: BWG_RS04495 or ompL or BWG_RS10995 or BWG_RS01230 or BWG_RS06360 or BWG_RS06685 or BWG_RS04355 (can also be spontaneous)
   Rhea 29668, 29669; MetaNetX MNXR98641

12. 4-hydroxyphenylacetaldehyde transport via diffusion (extracellular to periplasm)
   4-Hydroxyphenylacetaldehyde [extracellular space] ⇌ 4-Hydroxyphenylacetaldehyde [periplasm]
   Genes: BWG_RS01230 or BWG_RS04355 or BWG_RS06685 or BWG_RS10995
   MetaNetX MNXR95017

13. Deoxyguanosine transport via diffusion (extracellular to periplasm)
   Deoxyguanosine [extracellular space] ⇌ Deoxyguanosine [periplasm]
   Genes: BWG_RS01230 or BWG_RS04355 or BWG_RS06685 or BWG_RS10995
   MetaNetX MNXR97324

14. Orotate transport via diffusion (extracellular to periplasm)
   Orotate [extracellular space] ⇌ Orotate [periplasm]
   Genes: BWG_RS10995 or BWG_RS06685 or BWG_RS04355 or BWG_RS01230
   MetaNetX MNXR102230

15. UDPglucose transport via diffusion (extracellular to periplasm)
   UDPglucose [extracellular space] ⇌ UDPglucose [periplasm]
   Genes: BWG_RS01230 or BWG_RS04355 or BWG_RS06685 or BWG_RS10995
   MetaNetX MNXR143086

16. LalaDgluMdapDala (pentapeptide) transport via diffusion (extracellular to periplasm)
   L-alanine-D-glutamate-meso-2,6-diaminoheptanedioate-D-alanine [extracellular space] ⇌ L-alanine-D-glutamate-meso-2,6-diaminoheptanedioate-D-alanine [periplasm]
   Genes: BWG_RS01230 or BWG_RS04355 or BWG_RS06685 or BWG_RS10995
   MetaNetX MNXR95051

17. Dihydroxyacetone transport via diffusion (extracellular to periplasm)
   Dihydroxyacetone [extracellular space] ⇌ Dihydroxyacetone [periplasm]
   Genes: BWG_RS01230 or BWG_RS04355 or BWG_RS06685 or BWG_RS10995
   MetaNetX MNXR97367

18. 5-Dehydro-D-gluconate transport via diffusion (extracellular to periplasm)
   5-Dehydro-D-gluconate [extracellular space] ⇌ 5-Dehydro-D-gluconate [periplasm]
   Genes: BWG_RS01230 or BWG_RS04355 or BWG_RS10995 or BWG_RS06685
   MetaNetX MNXR95067

19. UMP transport via diffusion (extracellular to periplasm)
   UMP [extracellular space] ⇌ UMP [periplasm]
   Genes: BWG_RS04355 or BWG_RS06685 or BWG_RS10995 or BWG_RS01230
   Rhea 27927, 27929; MetaNetX MNXR105127

20. 5-Methylthio-D-ribose transport via proton diffusion (extracellular to periplasm)
   5-Methylthio-D-ribose [extracellular space] ⇌ 5-Methylthio-D-ribose [periplasm]
   Genes: BWG_RS06685 or BWG_RS04355 or BWG_RS10995 or BWG_RS01230
   Rhea 34955, 34958; MetaNetX MNXR95091

21. Phenethylacetaldehyde transport via diffusion (extracellular to periplasm)
   Phenylacetaldehyde [extracellular space] ⇌ Phenylacetaldehyde [periplasm]
   Genes: BWG_RS01230 or BWG_RS04355 or BWG_RS06685 or BWG_RS10995
   MetaNetX MNXR102312

22. Mercury (Hg+2) transport via diffusion (extracellular to periplasm)
   Mercury charged 2 [extracellular space] ⇌ Mercury charged 2 [periplasm]
   Genes: BWG_RS01230 or BWG_RS04355 or BWG_RS06685 or BWG_RS10995
   Rhea 32815, 32817; MetaNetX MNXR100625

23. Uracil transport via diffusion (extracellular to periplasm)
   Uracil [extracellular space] ⇌ Uracil [periplasm]
   Genes: BWG_RS01230 or BWG_RS04355 or BWG_RS06685 or BWG_RS10995
   Rhea 27320, 28622; MetaNetX MNXR105147

24. Urea transport via diffusion (extracellular to periplasm)
   Urea [extracellular space] ⇌ Urea [periplasm]
   Genes: BWG_RS01230 or BWG_RS04355 or BWG_RS06685 or BWG_RS10995
   Rhea 32802, 32799; MetaNetX MNXR105156

25. L-histidine transport via diffusion (extracellular to periplasm)
   L-Histidine [extracellular space] ⇌ L-Histidine [periplasm]
   Genes: BWG_RS01230 or BWG_RS04355 or BWG_RS06685 or BWG_RS10995
   MetaNetX MNXR100649

26. L-homoserine transport via diffusion (extracellular to periplasm)
   L-Homoserine [extracellular space] ⇌ L-Homoserine [periplasm]
   Genes: BWG_RS01230 or BWG_RS04355 or BWG_RS06685 or BWG_RS10995
   MetaNetX MNXR100678

27. 3-(3-hydroxyphenyl)propionate transport via diffusion (extracellular to periplasm)
   3-(3-hydroxy-phenyl)propionate [extracellular space] ⇌ 3-(3-hydroxy-phenyl)propionate [periplasm]
   Genes: BWG_RS04355 or BWG_RS06685 or BWG_RS10995 or BWG_RS01230
   MetaNetX MNXR100697

28. 4-aminobutyrate transport via diffusion (extracellular to periplasm)
   4-Aminobutanoate [extracellular space] ⇌ 4-Aminobutanoate [periplasm]
   Genes: BWG_RS01230 or BWG_RS04355 or BWG_RS06685 or BWG_RS10995
   Rhea 35035, 35036; MetaNetX MNXR94993

29. L-valine transport via diffusion (extracellular to periplasm)
   L-Valine [extracellular space] ⇌ L-Valine [periplasm]
   Genes: BWG_RS01230 or BWG_RS04355 or BWG_RS06685 or BWG_RS10995
   Rhea 29706, 29703; MetaNetX MNXR105190

30. N-acetyl-D-galactosamine 1-phosphate transport via diffusion (extracellular to periplasm)
   N-Acetyl-D-galactosamine 1-phosphate [extracellular space] ⇌ N-Acetyl-D-galactosamine 1-phosphate [periplasm]
   Genes: BWG_RS01230 or BWG_RS04355 or BWG_RS06685 or BWG_RS10995
   MetaNetX MNXR95234

31. N-acetyl-D-galactosamine transport via diffusion (extracellular to periplasm)
   N-Acetyl-D-galactosamine [extracellular space] ⇌ N-Acetyl-D-galactosamine [periplasm]
   Genes: BWG_RS01230 or BWG_RS04355 or BWG_RS06685 or BWG_RS10995
   MetaNetX MNXR95244

32. DIMP transport via diffusion (extracellular to periplasm)
   DIMP C10H12N4O7P [extracellular space] ⇌ DIMP C10H12N4O7P [periplasm]
   Genes: BWG_RS01230 or BWG_RS04355 or BWG_RS06685 or BWG_RS10995
   MetaNetX MNXR97463

33. Deoxyinosine transport via diffusion (extracellular to periplasm)
   Deoxyinosine [extracellular space] ⇌ Deoxyinosine [periplasm]
   Genes: BWG_RS01230 or BWG_RS04355 or BWG_RS06685 or BWG_RS10995
   MetaNetX MNXR97466

34. Hexanoate transport via diffusion (extracellular to periplasm)
   Hexanoate (n-C6:0) [extracellular space] ⇌ Hexanoate (n-C6:0) [periplasm]
   Genes: BWG_RS10995 or BWG_RS01230 or BWG_RS04355 or BWG_RS06685
   MetaNetX MNXR100750

35. Dimethyl sulfide transport via diffusion (extracellular to periplasm)
   Dimethyl sulfide [extracellular space] ⇌ Dimethyl sulfide [periplasm]
   Genes: BWG_RS01230 or BWG_RS04355 or BWG_RS06685 or BWG_RS10995
   MetaNetX MNXR97534

36. N-acetyl-D-glucosamine 1-phosphate transport via diffusion (extracellular to periplasm)
   N-Acetyl-D-glucosamine 1-phosphate [extracellular space] ⇌ N-Acetyl-D-glucosamine 1-phosphate [periplasm]
   Genes: BWG_RS01230 or BWG_RS04355 or BWG_RS06685 or BWG_RS10995
   MetaNetX MNXR95246

37. Xanthine transport via diffusion (extracellular to periplasm)
   Xanthine [extracellular space] ⇌ Xanthine [periplasm]
   Genes: BWG_RS01230 or BWG_RS04355 or BWG_RS06685 or BWG_RS10995
   MetaNetX MNXR105226

38. Acetoacetate transport via diffusion (extracellular to periplasm)
   Acetoacetate [extracellular space] ⇌ Acetoacetate [periplasm]
   Genes: BWG_RS01230 or BWG_RS04355 or BWG_RS06685 or BWG_RS10995
   Rhea 29753, 29752; MetaNetX MNXR95208

39. XMP transport via diffusion (extracellular to periplasm)
   Xanthosine 5'-phosphate [extracellular space] ⇌ Xanthosine 5'-phosphate [periplasm]
   Genes: BWG_RS01230 or BWG_RS04355 or BWG_RS06685 or BWG_RS10995
   MetaNetX MNXR105231

40. Acetaldehyde transport via diffusion (extracellular to periplasm)
   Acetaldehyde [extracellular space] ⇌ Acetaldehyde [periplasm]
   Genes: BWG_RS01230 or BWG_RS04355 or BWG_RS06685 or BWG_RS10995
   MetaNetX MNXR95212

41. Dopamine transport via diffusion (extracellular to periplasm)
   Dopamine [extracellular space] ⇌ Dopamine [periplasm]
   Genes: BWG_RS01230 or BWG_RS04355 or BWG_RS06685 or BWG_RS10995
   MetaNetX MNXR97758

42. Doxorubicin transport via diffusion (extracellular to periplasm)
   Doxorubicin [extracellular space] ⇌ Doxorubicin [periplasm]
   Genes: BWG_RS06685 or BWG_RS10995 or BWG_RS04355 or BWG_RS01230
   Rhea 35079, 35081; MetaNetX MNXR97760

43. L-xylulose transport via diffusion (extracellular to periplasm)
   L-Xylulose [extracellular space] ⇌ L-Xylulose [periplasm]
   Genes: BWG_RS01230 or BWG_RS04355 or BWG_RS06685 or BWG_RS10995
   MetaNetX MNXR138931

44. Hypoxanthine transport via diffusion (extracellular to periplasm)
   Hypoxanthine [extracellular space] ⇌ Hypoxanthine [periplasm]
   Genes: BWG_RS01230 or BWG_RS04355 or BWG_RS06685 or BWG_RS10995
   MetaNetX MNXR100749

45. Xanthosine transport via diffusion (extracellular to periplasm)
   Xanthosine [extracellular space] ⇌ Xanthosine [periplasm]
   Genes: BWG_RS01230 or BWG_RS04355 or BWG_RS06685 or BWG_RS10995
   MetaNetX MNXR105247

46. N-Acetyl-D-glucosamine transport via diffusion (extracellular to periplasm)
   N-Acetyl-D-glucosamine [extracellular space] ⇌ N-Acetyl-D-glucosamine [periplasm]
   Genes: BWG_RS01230 or BWG_RS04355 or BWG_RS06685 or BWG_RS10995
   MetaNetX MNXR95252

47. Proton transport via diffusion (extracellular to periplasm)
   H+ [extracellular space] ⇌ H+ [periplasm]
   Genes: BWG_RS04355 or BWG_RS06685 or BWG_RS10995 or BWG_RS01230
   Rhea 34980, 34981; MetaNetX MNXR100765

48. Dimethyl sulfoxide transport via diffusion (extracellular to periplasm)
   Dimethyl sulfoxide [extracellular space] ⇌ Dimethyl sulfoxide [periplasm]
   Genes: BWG_RS01230 or BWG_RS04355 or BWG_RS06685 or BWG_RS10995
   Rhea 29700, 29701; MetaNetX MNXR97533

49. Phenethylamine transport via diffusion (extracellular to periplasm)
   Phenethylamine [extracellular space] ⇌ Phenethylamine [periplasm]
   Genes: BWG_RS01230 or BWG_RS04355 or BWG_RS06685 or BWG_RS10995
   Rhea 29745, 29744; MetaNetX MNXR102462

50. D-xylose transport via diffusion (extracellular to periplasm)
   D-Xylose [extracellular space] ⇌ D-Xylose [periplasm]
   Genes: BWG_RS01230 or BWG_RS04355 or BWG_RS06685 or BWG_RS10995
   MetaNetX MNXR105270

51. Zinc (Zn+2) transport via diffusion (extracellular to periplasm)
   Zinc [extracellular space] ⇌ Zinc [periplasm]
   Genes: BWG_RS01230 or BWG_RS04355 or BWG_RS06685 or BWG_RS10995
   Rhea 29353, 29351; MetaNetX MNXR105280

52. L-idonate transport via diffusion (extracellular to periplasm)
   L-Idonate [extracellular space] ⇌ L-Idonate [periplasm]
   Genes: BWG_RS01230 or BWG_RS04355 or BWG_RS06685 or BWG_RS10995
   MetaNetX MNXR100804

53. N-acetyl-D-mannosamine transport via diffusion (extracellular to periplasm)
   N-Acetyl-D-mannosamine [extracellular space] ⇌ N-Acetyl-D-mannosamine [periplasm]
   Genes: BWG_RS01230 or BWG_RS04355 or BWG_RS06685 or BWG_RS10995
   MetaNetX MNXR95277

54. D-serine transport via diffusion (extracellular to periplasm)
   D-Serine [extracellular space] ⇌ D-Serine [periplasm]
   Genes: BWG_RS01230 or BWG_RS04355 or BWG_RS06685 or BWG_RS10995
   Rhea 29457, 29456; MetaNetX MNXR97799

55. N-acetylmuramate transport via diffusion (extracellular to periplasm)
   N-Acetylmuramate [extracellular space] → N-Acetylmuramate [periplasm]
   Genes: BWG_RS01230 or BWG_RS04355 or BWG_RS06685 or BWG_RS10995
   MetaNetX MNXR95279

56. DTMP transport via diffusion (extracellular to periplasm)
   DTMP [extracellular space] ⇌ DTMP [periplasm]
   Genes: BWG_RS01230 or BWG_RS04355 or BWG_RS06685 or BWG_RS10995
   MetaNetX MNXR97806

57. D-alanyl-D-alanine (DalaDala) transport via diffusion (extracellular to periplasm)
   D-Alanyl-D-alanine [extracellular space] ⇌ D-Alanyl-D-alanine [periplasm]
   Genes: BWG_RS01230 or BWG_RS04355 or BWG_RS06685 or BWG_RS10995
   MetaNetX MNXR95679

58. Propanal transport via diffusion (extracellular to periplasm)
   Propanal [extracellular space] ⇌ Propanal [periplasm]
   Genes: BWG_RS01230 or BWG_RS04355 or BWG_RS06685 or BWG_RS10995
   MetaNetX MNXR103071

59. Propionate transport via diffusion
   Propionate (n-C3:0) [extracellular space] ⇌ Propionate (n-C3:0) [periplasm]
   Genes: BWG_RS06685 or BWG_RS04355 or BWG_RS10995 or BWG_RS01230
   MetaNetX MNXR103094

60. DUMP transport via diffusion (extracellular to periplasm)
   DUMP [extracellular space] ⇌ DUMP [periplasm]
   Genes: BWG_RS01230 or BWG_RS04355 or BWG_RS06685 or BWG_RS10995
   MetaNetX MNXR97813

61. L-isoleucine transport via diffusion (extracellular to periplasm)
   L-Isoleucine [extracellular space] ⇌ L-Isoleucine [periplasm]
   Genes: BWG_RS01230 or BWG_RS04355 or BWG_RS06685 or BWG_RS10995
   MetaNetX MNXR100824

62. L-alanine transport via diffusion (extracellular to periplasm)
   L-Alanine [extracellular space] ⇌ L-Alanine [periplasm]
   Genes: BWG_RS01230 or BWG_RS04355 or BWG_RS06685 or BWG_RS10995
   MetaNetX MNXR95706

63. Formaldehyde transport via diffusion (extracellular to periplasm)
   Formaldehyde [extracellular space] ⇌ Formaldehyde [periplasm]
   Genes: BWG_RS01230 or BWG_RS04355 or BWG_RS06685 or BWG_RS10995
   MetaNetX MNXR99238

64. IMP transport via diffusion (extracellular to periplasm)
   IMP [extracellular space] ⇌ IMP [periplasm]
   Genes: BWG_RS01230 or BWG_RS04355 or BWG_RS06685 or BWG_RS10995
   MetaNetX MNXR100831

65. Indole transport via diffusion (extracellular to periplasm)
   Indole [extracellular space] ⇌ Indole [periplasm]
   Genes: BWG_RS01230 or BWG_RS04355 or BWG_RS06685 or BWG_RS10995
   MetaNetX MNXR100836

66. Inositol transport via diffusion (extracellular to periplasm)
   Myo-Inositol [extracellular space] ⇌ Myo-Inositol [periplasm]
   Genes: BWG_RS01230 or BWG_RS04355 or BWG_RS06685 or BWG_RS10995
   Rhea 32867, 32869; MetaNetX MNXR100848

67. 3-phenylpropionate transport via diffusion (extracellular to periplasm)
   Phenylpropanoate [extracellular space] ⇌ Phenylpropanoate [periplasm]
   Genes: BWG_RS01230 or BWG_RS04355 or BWG_RS06685 or BWG_RS10995
   Rhea 29748, 29750; MetaNetX MNXR103136

68. Allantoin transport via diffusion (extracellular to periplasm)
   Allantoin [extracellular space] ⇌ Allantoin [periplasm]
   Genes: BWG_RS01230 or BWG_RS04355 or BWG_RS06685 or BWG_RS10995
   MetaNetX MNXR95771

69. Phosphonate transport via diffusion (extracellular to periplasm)
   Phosphonate [extracellular space] ⇌ Phosphonate [periplasm]
   Genes: BWG_RS01230 or BWG_RS04355 or BWG_RS06685 or BWG_RS10995
   MetaNetX MNXR103151

70. Allose transport via diffusion (extracellular to periplasm)
   D-Allose [extracellular space] ⇌ D-Allose [periplasm]
   Genes: BWG_RS01230 or BWG_RS04355 or BWG_RS06685 or BWG_RS10995
   MetaNetX MNXR95776

71. Iron (II) transport via diffusion (extracellular to periplasm)
   Fe2+ [extracellular space] ⇌ Fe2+ [periplasm]
   Genes: BWG_RS01230 or BWG_RS04355 or BWG_RS06685 or BWG_RS10995
   Rhea 28488, 28487; MetaNetX MNXR99505

72. L-Prolinylglycine transport via diffusion (extracellular to periplasm)
   L-Prolinylglycine [extracellular space] ⇌ L-Prolinylglycine [periplasm]
   Genes: BWG_RS01230 or BWG_RS04355 or BWG_RS06685 or BWG_RS10995
   MetaNetX MNXR103191

73. Isethionate transport via diffusion (extracellular to periplasm)
   Isethionic acid [extracellular space] ⇌ Isethionic acid [periplasm]
   Genes: BWG_RS01230 or BWG_RS04355 or BWG_RS06685 or BWG_RS10995
   MetaNetX MNXR100881

74. O-Acetyl-L-serine transport via diffusion (extracellular to periplasm)
   O-Acetyl-L-serine [extracellular space] ⇌ O-Acetyl-L-serine [periplasm]
   Genes: BWG_RS06685 or BWG_RS10995 or BWG_RS01230 or BWG_RS04355
   Rhea 29659, 29660; MetaNetX MNXR95416

75. Potassium transport via diffusion (extracellular to periplasm)
   Potassium [extracellular space] ⇌ Potassium [periplasm]
   Genes: BWG_RS01230 or BWG_RS04355 or BWG_RS06685 or BWG_RS10995
   Rhea 29463, 29464; MetaNetX MNXR100950

76. L-phenylalanine transport via diffusion (extracellular to periplasm)
   L-Phenylalanine [extracellular space] ⇌ L-Phenylalanine [periplasm]
   Genes: BWG_RS01230 or BWG_RS04355 or BWG_RS06685 or BWG_RS10995
   Rhea 27952, 27951; MetaNetX MNXR102637

77. Adenine transport via diffusion (extracellular to periplasm)
   Adenine [extracellular space] ⇌ Adenine [periplasm]
   Genes: BWG_RS01230 or BWG_RS04355 or BWG_RS06685 or BWG_RS10995
   MetaNetX MNXR95445

78. Phosphate transport via diffusion (extracellular to periplasm)
   Phosphate [extracellular space] ⇌ Phosphate [periplasm]
   Genes: BWG_RS01230 or BWG_RS04355 or BWG_RS06685 or BWG_RS10995
   Rhea 32824, 32826; MetaNetX MNXR102871

79. L-proline transport via diffusion (extracellular to periplasm)
   L-Proline [extracellular space] ⇌ L-Proline [periplasm]
   Genes: BWG_RS06685 or BWG_RS10995 or BWG_RS01230 or BWG_RS04355
   MetaNetX MNXR103213

80. Psicoselysine transporter via diffusion (extracellular)
   Psicoselysine [extracellular space] ⇌ Psicoselysine [periplasm]
   Genes: BWG_RS10995 or BWG_RS06685 or BWG_RS01230 or BWG_RS04355
   Rhea 28450, 28453; MetaNetX MNXR103228

81. L-lactate transport via diffusion (extracellular to periplasm)
   L-Lactate [extracellular space] ⇌ L-Lactate [periplasm]
   Genes: BWG_RS04355 or BWG_RS06685 or BWG_RS10995 or BWG_RS01230
   Rhea 34989, 34988; MetaNetX MNXR100999

82. L-alanyl-D-glutamate transport via diffusion (extracellular to periplasm)
   L-alanine-D-glutamate [extracellular space] ⇌ L-alanine-D-glutamate [periplasm]
   Genes: BWG_RS10995 or BWG_RS06685 or BWG_RS01230 or BWG_RS04355
   Rhea 35127, 35128; MetaNetX MNXR101003

83. L-alanyl-L-glutamate transport via diffusion (extracellular to periplasm)
   L-alanine-L-glutamate [extracellular space] ⇌ L-alanine-L-glutamate [periplasm]
   Genes: BWG_RS10995 or BWG_RS06685 or BWG_RS01230 or BWG_RS04355
   Rhea 35136, 35137; MetaNetX MNXR101005

84. Lactose transport via diffusion (extracellular to periplasm)
   Lactose [extracellular space] ⇌ Lactose [periplasm]
   Genes: BWG_RS01230 or BWG_RS04355 or BWG_RS06685 or BWG_RS10995
   MetaNetX MNXR101027

85. UDP-N-acetyl-D-galactosamine transport via diffusion (extracellular to periplasm)
   UDP-N-acetyl-D-galactosamine [extracellular space] ⇌ UDP-N-acetyl-D-galactosamine [periplasm]
   Genes: BWG_RS01230 or BWG_RS04355 or BWG_RS06685 or BWG_RS10995
   MetaNetX MNXR105046

86. L-lysine transport via diffusion (extracellular to periplasm)
   L-Lysine [extracellular space] ⇌ L-Lysine [periplasm]
   Genes: BWG_RS01230 or BWG_RS04355 or BWG_RS06685 or BWG_RS10995
   MetaNetX MNXR101269

87. L-leucine transport via diffusion (extracellular to periplasm)
   L-Leucine [extracellular space] ⇌ L-Leucine [periplasm]
   Genes: BWG_RS01230 or BWG_RS04355 or BWG_RS06685 or BWG_RS10995
   MetaNetX MNXR101057

88. Ethanolamine transport via diffusion (extracellular)
   Ethanolamine [extracellular space] ⇌ Ethanolamine [periplasm]
   Genes: BWG_RS01230 or BWG_RS04355 or BWG_RS06685 or BWG_RS10995
   Rhea 32750, 32749; MetaNetX MNXR97974

89. Ethanesulfonate transport via diffusion (extracellular to periplasm)
   Ethanesulfonate [extracellular space] ⇌ Ethanesulfonate [periplasm]
   Genes: BWG_RS01230 or BWG_RS04355 or BWG_RS06685 or BWG_RS10995
   MetaNetX MNXR97978

90. Ethanol transport via diffusion (extracellular to periplasm)
   Ethanol [extracellular space] ⇌ Ethanol [periplasm]
   Genes: BWG_RS01230 or BWG_RS04355 or BWG_RS06685 or BWG_RS10995
   Rhea 35269, 35267; MetaNetX MNXR97980

91. AMP transport via diffusion (extracellular to periplasm)
   AMP [extracellular space] ⇌ AMP [periplasm]
   Genes: BWG_RS10995 or BWG_RS04355 or BWG_RS06685 or BWG_RS01230
   MetaNetX MNXR95830

92. GlcNAc-anhMurNAc transport via diffusion (extracellular to periplasm)
   N-Acetyl-D-glucosamine(anhydrous)N-Acetylmuramic acid [extracellular space] ⇌ N-Acetyl-D-glucosamine(anhydrous)N-Acetylmuramic acid [periplasm]
   Genes: BWG_RS01230 or BWG_RS04355 or BWG_RS06685 or BWG_RS10995
   MetaNetX MNXR95839

93. Iron (III) transport via diffusion (extracellular to periplasm)
   Iron (Fe3+) [extracellular space] ⇌ Iron (Fe3+) [periplasm]
   Genes: BWG_RS01230 or BWG_RS04355 or BWG_RS06685 or BWG_RS10995
   Rhea 34973, 34972; MetaNetX MNXR99522

94. L-Lyxose transport via diffusion (extracellular to periplasm)
   L-Lyxose [extracellular space] ⇌ L-Lyxose [periplasm]
   Genes: BWG_RS01230 or BWG_RS04355 or BWG_RS06685 or BWG_RS10995
   MetaNetX MNXR101272

95. Thymidine transport via diffusion (extracellular to periplasm)
   Thymidine [extracellular space] ⇌ Thymidine [periplasm]
   Genes: BWG_RS01230 or BWG_RS04355 or BWG_RS06685 or BWG_RS10995
   MetaNetX MNXR104821

96. Agmatine transport via diffusion (extracellular to periplasm)
   Agmatine [extracellular space] ⇌ Agmatine [periplasm]
   Genes: BWG_RS01230 or BWG_RS04355 or BWG_RS06685 or BWG_RS10995
   MetaNetX MNXR95556

97. Fructose 6-phosphate transport via diffusion (extracellular to periplasm)
   D-Fructose 6-phosphate [extracellular space] ⇌ D-Fructose 6-phosphate [periplasm]
   Genes: BWG_RS01230 or BWG_RS04355 or BWG_RS06685 or BWG_RS10995
   MetaNetX MNXR99076

98. Lipoate transport via diffusion (extracellular to periplasm)
   Lipoate [extracellular space] ⇌ Lipoate [periplasm]
   Genes: BWG_RS06685 or BWG_RS10995 or BWG_RS04355 or BWG_RS01230
   Rhea 29755, 29758; MetaNetX MNXR101092

99. Pantothenate transport via diffusion (extracellular to periplasm)
   (R)-Pantothenate [extracellular space] ⇌ (R)-Pantothenate [periplasm]
   Genes: BWG_RS01230 or BWG_RS04355 or BWG_RS06685 or BWG_RS10995
   Rhea 34978, 34975; MetaNetX MNXR103051

100. Alpha-ketoglutarate transport via diffusion (extracellular to periplasm)
   2-Oxoglutarate [extracellular space] ⇌ 2-Oxoglutarate [periplasm]
   Genes: BWG_RS01230 or BWG_RS04355 or BWG_RS06685 or BWG_RS10995
   MetaNetX MNXR95663

101. D-Malate transport via diffusion (extracellular to periplasm)
   D-Malate [extracellular space] ⇌ D-Malate [periplasm]
   Genes: BWG_RS10995 or BWG_RS06685 or BWG_RS01230 or BWG_RS04355
   MetaNetX MNXR101341

102. Phospho-L-serine transport via diffusion (extracellular to periplasm)
   O-Phospho-L-serine [extracellular space] ⇌ O-Phospho-L-serine [periplasm]
   Genes: BWG_RS01230 or BWG_RS04355 or BWG_RS06685 or BWG_RS10995
   MetaNetX MNXR103246

103. Thiamine transport via diffusion (extracellular to periplasm)
   Thiamin [extracellular space] ⇌ Thiamin [periplasm]
   Genes: BWG_RS01230 or BWG_RS04355 or BWG_RS06685 or BWG_RS10995
   MetaNetX MNXR131128

104. Formate transport via diffusion (extracellular to periplasm)
   Formate [extracellular space] ⇌ Formate [periplasm]
   Genes: BWG_RS01230 or BWG_RS04355 or BWG_RS06685 or BWG_RS10995
   Rhea 29681, 29680; MetaNetX MNXR99620

105. L-arabinose transport via diffusion (extracellular to periplasm)
   L-Arabinose [extracellular space] ⇌ L-Arabinose [periplasm]
   Genes: BWG_RS01230 or BWG_RS04355 or BWG_RS06685 or BWG_RS10995
   MetaNetX MNXR95913

106. Pyridoxal transport via diffusion (extracellular)
   Pyridoxal [extracellular space] ⇌ Pyridoxal [periplasm]
   Genes: BWG_RS10995 or BWG_RS04355 or BWG_RS06685 or BWG_RS01230
   Rhea 28462, 28465; MetaNetX MNXR103370

107. Pyruvate transport via diffusion (extracellular to periplasm)
   Pyruvate [extracellular space] ⇌ Pyruvate [periplasm]
   Genes: BWG_RS01230 or BWG_RS04355 or BWG_RS06685 or BWG_RS10995
   MetaNetX MNXR103384

108. Fructoselysine transporter via diffusion (extracellular)
   Fructoselysine [extracellular space] ⇌ Fructoselysine [periplasm]
   Genes: BWG_RS01230 or BWG_RS04355 or BWG_RS06685 or BWG_RS10995
   Rhea 28457, 28455; MetaNetX MNXR99657

109. L-arginine transport via diffusion (extracellular to periplasm)
   L-Arginine [extracellular space] ⇌ L-Arginine [periplasm]
   Genes: BWG_RS01230 or BWG_RS04355 or BWG_RS06685 or BWG_RS10995
   Rhea 32145, 32143; MetaNetX MNXR95951

110. D-fructuronate transport via diffusion (extracellular)
   D-Fructuronate [extracellular space] ⇌ D-Fructuronate [periplasm]
   Genes: BWG_RS01230 or BWG_RS04355 or BWG_RS06685 or BWG_RS10995
   MetaNetX MNXR99659

111. Malate transport via diffusion (extracellular to periplasm)
   L-Malate [extracellular space] ⇌ L-Malate [periplasm]
   Genes: BWG_RS01230 or BWG_RS04355 or BWG_RS06685 or BWG_RS10995
   MetaNetX MNXR101367

112. Putrescine transport via diffusion (extracellular to periplasm)
   Putrescine [extracellular space] ⇌ Putrescine [periplasm]
   Genes: BWG_RS01230 or BWG_RS04355 or BWG_RS06685 or BWG_RS10995
   MetaNetX MNXR103339

113. Mannose 6-phosphate transport via diffusion (extracellular to periplasm)
   D-Mannose 6-phosphate [extracellular space] ⇌ D-Mannose 6-phosphate [periplasm]
   Genes: BWG_RS01230 or BWG_RS04355 or BWG_RS06685 or BWG_RS10995
   MetaNetX MNXR101385

114. 2-O-alpha-mannosyl-D-glycerate transport via diffusion (extracellular to periplasm)
   2(alpha-D-Mannosyl)-D-glycerate [extracellular space] ⇌ 2(alpha-D-Mannosyl)-D-glycerate [periplasm]
   Genes: BWG_RS01230 or BWG_RS04355 or BWG_RS06685 or BWG_RS10995
   MetaNetX MNXR101395

115. D-arabinose transport via diffusion (extracellular to periplasm)
   D Arabinose [extracellular space] ⇌ D Arabinose [periplasm]
   Genes: BWG_RS01230 or BWG_RS04355 or BWG_RS06685 or BWG_RS10995
   MetaNetX MNXR95912

116. D-mannose transport via diffusion (extracellular to periplasm)
   D-Mannose [extracellular space] ⇌ D-Mannose [periplasm]
   Genes: BWG_RS01230 or BWG_RS04355 or BWG_RS06685 or BWG_RS10995
   MetaNetX MNXR101402

117. D-fructose transport via diffusion (extracellular to periplasm)
   D-Fructose [extracellular space] ⇌ D-Fructose [periplasm]
   Genes: BWG_RS01230 or BWG_RS04355 or BWG_RS06685 or BWG_RS10995
   MetaNetX MNXR99663

118. Quinate transport via diffusion (extracellular to periplasm)
   Quinate [extracellular space] ⇌ Quinate [periplasm]
   Genes: BWG_RS10995 or BWG_RS06685 or BWG_RS01230 or BWG_RS04355
   Rhea 35197, 35195; MetaNetX MNXR103397

119. Pyridoxamine transport via diffusion (extracellular)
   Pyridoxamine [extracellular space] ⇌ Pyridoxamine [periplasm]
   Genes: BWG_RS10995 or BWG_RS04355 or BWG_RS06685 or BWG_RS01230
   Rhea 28468, 28467; MetaNetX MNXR103358

120. L-ascorbate transport via diffusion (extracellular to periplasm)
   L-Ascorbate [extracellular space] ⇌ L-Ascorbate [periplasm]
   Genes: BWG_RS01230 or BWG_RS04355 or BWG_RS06685 or BWG_RS10995
   MetaNetX MNXR138070

121. L-fucose transport via diffusion (extracellular to periplasm)
   L-Fucose [extracellular space] ⇌ L-Fucose [periplasm]
   Genes: BWG_RS01230 or BWG_RS04355 or BWG_RS06685 or BWG_RS10995
   MetaNetX MNXR99704

122. Melibiose transport via diffusion (extracellular to periplasm)
   Melibiose [extracellular space] ⇌ Melibiose [periplasm]
   Genes: BWG_RS01230 or BWG_RS04355 or BWG_RS06685 or BWG_RS10995
   MetaNetX MNXR138589

123. Methanol transport via diffusion (extracellular to periplasm)
   Methanol [extracellular space] ⇌ Methanol [periplasm]
   Genes: BWG_RS06685 or BWG_RS04355 or BWG_RS10995 or BWG_RS01230
   Rhea 34873, 34872; MetaNetX MNXR101464

124. Arbutin transport via diffusion (extracellular to periplasm)
   Arbutin [extracellular space] → Arbutin [periplasm]
   Genes: BWG_RS10995 or BWG_RS06685 or BWG_RS01230 or BWG_RS04355
   Rhea 35024, 35025; MetaNetX MNXR95933

125. Pyridoxine transport via diffusion (extracellular)
   Pyridoxine [extracellular space] ⇌ Pyridoxine [periplasm]
   Genes: BWG_RS10995 or BWG_RS04355 or BWG_RS06685 or BWG_RS01230
   Rhea 28472, 28470; MetaNetX MNXR103364

126. Ribose 5-phosphate transport via diffusion (extracellular to periplasm)
   Alpha-D-Ribose 5-phosphate [extracellular space] ⇌ Alpha-D-Ribose 5-phosphate [periplasm]
   Genes: BWG_RS01230 or BWG_RS04355 or BWG_RS06685 or BWG_RS10995
   MetaNetX MNXR103411

127. Fumarate transport via diffusion (extracellular to periplasm)
   Fumarate [extracellular space] ⇌ Fumarate [periplasm]
   Genes: BWG_RS01230 or BWG_RS04355 or BWG_RS06685 or BWG_RS10995
   MetaNetX MNXR99715

128. Fusidic acid transport via diffusion (extracellular to periplasm)
   Fusidic acid [extracellular space] ⇌ Fusidic acid [periplasm]
   Genes: BWG_RS06685 or BWG_RS10995 or BWG_RS04355 or BWG_RS01230
   Rhea 35106, 35105; MetaNetX MNXR99717

129. L-asparagine transport via diffusion (extracellular to periplasm)
   L-Asparagine [extracellular space] ⇌ L-Asparagine [periplasm]
   Genes: BWG_RS01230 or BWG_RS04355 or BWG_RS06685 or BWG_RS10995
   MetaNetX MNXR96069

130. D-sorbitol transport via diffusion (extracellular to periplasm)
   D-Sorbitol [extracellular space] ⇌ D-Sorbitol [periplasm]
   Genes: BWG_RS01230 or BWG_RS04355 or BWG_RS06685 or BWG_RS10995
   MetaNetX MNXR104288

131. Calcium (Ca+2) transport via diffusion (extracellular to periplasm), EC 3.6.3.8
   Calcium [extracellular space] ⇌ Calcium [periplasm]
   Genes: BWG_RS01230 or BWG_RS04355 or BWG_RS06685 or BWG_RS10995
   Rhea 29671, 29674; MetaNetX MNXR96436

132. L-galactonate transport via diffusion (extracellular to periplasm)
   L-Galactonate [extracellular space] ⇌ L-Galactonate [periplasm]
   Genes: BWG_RS10995 or BWG_RS06685 or BWG_RS04355 or BWG_RS01230
   MetaNetX MNXR99959

133. D-galactonate transport via diffusion (extracellular to periplasm)
   D-Galactonate [extracellular space] ⇌ D-Galactonate [periplasm]
   Genes: BWG_RS01230 or BWG_RS04355 or BWG_RS06685 or BWG_RS10995
   MetaNetX MNXR99961

134. D-methionine transport via diffusion (extracellular to periplasm)
   D-Methionine [extracellular space] ⇌ D-Methionine [periplasm]
   Genes: BWG_RS01230 or BWG_RS04355 or BWG_RS06685 or BWG_RS10995
   Rhea 34913, 34912; MetaNetX MNXR101473

135. Arsenite transport via diffusion (extracellular to periplasm)
   Arsenite [extracellular space] ⇌ Arsenite [periplasm]
   Genes: BWG_RS01230 or BWG_RS04355 or BWG_RS06685 or BWG_RS10995
   MetaNetX MNXR96073

136. S-methyl-L-methionine transport via diffusion (extracellular to periplasm)
   S-Methyl-L-methionine [extracellular space] ⇌ S-Methyl-L-methionine [periplasm]
   Genes: BWG_RS01230 or BWG_RS04355 or BWG_RS06685 or BWG_RS10995
   MetaNetX MNXR101659

Subsystem: Transport, Outer Membrane Porin